Pathway: IMP biosynthesis via de novo pathway
Organism: Ralstonia pickettii (strain 12J)

Class: Purine metabolism

Sub-pathway: 5-formamido-1-(5-phospho-D-ribosyl)imidazole-4-carboxamide from 5-amino-1-(5-phospho-D-ribosyl)imidazole-4-carboxamide (10-formyl THF route)
Step 1 of 1: Bifunctional purine biosynthesis protein PurH, gene purH (Rpic_0380), UniProt B2UFL5, EC 2.1.2.3, 3.5.4.10
  (6R)-10-formyltetrahydrofolate + 5-amino-1-(5-phospho-beta-D-ribosyl)imidazole-4-carboxamide = 5-formamido-1-(5-phospho-D-ribosyl)imidazole-4-carboxamide + (6S)-5,6,7,8-tetrahydrofolate [RHEA:22192]
  IMP + H2O = 5-formamido-1-(5-phospho-D-ribosyl)imidazole-4-carboxamide [RHEA:18445]
  Evidence for the pathway: by sequence model

Sub-pathway: IMP from 5-formamido-1-(5-phospho-D-ribosyl)imidazole-4-carboxamide
Step 1 of 1: Bifunctional purine biosynthesis protein PurH, gene purH (Rpic_0380), UniProt B2UFL5, EC 2.1.2.3, 3.5.4.10
  (6R)-10-formyltetrahydrofolate + 5-amino-1-(5-phospho-beta-D-ribosyl)imidazole-4-carboxamide = 5-formamido-1-(5-phospho-D-ribosyl)imidazole-4-carboxamide + (6S)-5,6,7,8-tetrahydrofolate [RHEA:22192]
  IMP + H2O = 5-formamido-1-(5-phospho-D-ribosyl)imidazole-4-carboxamide [RHEA:18445]
  Evidence for the pathway: by sequence model
